naringenin,[reduced NADPH---hemoprotein reductase]:oxygen oxidoreductase (3'-hydroxylating)
KEGG reaction R02442

Equation:
Naringenin + [Reduced NADPH---hemoprotein reductase] + Oxygen <=> Eriodictyol + [Oxidized NADPH---hemoprotein reductase] + H2O

Compounds:
H2O (C00001, H2O)
Oxygen (C00007, O2)
Naringenin (C00509, C15H12O5)
[Reduced NADPH---hemoprotein reductase] (C03024)
[Oxidized NADPH---hemoprotein reductase] (C03161)
Eriodictyol (C05631, C15H12O6)

Substrate-product pairs:
Naringenin / Eriodictyol (RC00046)

Pathways:
Flavonoid biosynthesis (map00941)
Biosynthesis of secondary metabolites (map01110)

Enzymes:
flavanoid 3',5'-hydroxylase (EC 1.14.14.81)
flavonoid 3'-monooxygenase (EC 1.14.14.82)

Orthologs:
flavonoid 3'-monooxygenase (CYP75B1, K05280): Arabidopsis TT7
flavonoid 3',5'-hydroxylase (CYP75A, K13083)

Comment:
flavonoid 3'-hydroxylase
flavonoid 3'-monooxygenase
first step of two-step reaction (see R02443, R02442+R04902)

Cross-references:
RHEA: 61099
